Candidate Homo sapiens genes, from OCR of the figure and alias matching: VEGFA, VEGFB, VEGFC, VEGFD, PGF, IL10, JAK1, JAK2, JAK3, TYK2, STAT3, BCL2, CHMP2A, MCL1

Caption: TAMs promote tumor immune evasion and drug resistance via the JAK/STAT3 signaling pathway. This figure illustrates how tumor-associated macrophages (TAMs) promote immune evasion and drug resistance by secreting IL-10 and VEGF, which activate the JAK/STAT3 signaling pathway in tumor cells. IL-10 activates the JAK/STAT3 pathway, inducing the expression of survival and angiogenesis-promoting genes such as Cyclin D1, Bcl-2, Mcl-1, and VEGF, thereby enhancing tumor cell survival, proliferation, and immune evasion. VEGF secretion further promotes tumor angiogenesis, supporting tumor growth
Paper: Mechanisms of drug resistance in hepatocellular carcinoma. Yongchun Zou, et al. Biol Proced Online. 2025;27(NA). PMC12117952, F2
Pathway figure: TAMs promote tumor immune evasion and drug resistance via the JAK/STAT3 signaling pathway
